ENPEP (Homo sapiens): relations recorded in Comparative Toxicogenomics Database
This database curates links between chemicals and genes. Its gene-to-gene pairs are inferred by rule, often only because both genes are linked to the same chemical, so the cited papers may not show a direct effect.

ENPEP controls consumption of 2-naphthylamine [PMID 11732752].
ENPEP has its expression controlled by NOG [PMID 27188386].
ENPEP is affected by 17beta-estradiol [PMID 31614463, 32145629, 32622090]; 4,4'-sulfonyldiphenol [PMID 31601247]; CGP 52608 [PMID 28238834]; N(alpha)-methyl-L-tryptophan [PMID 31054353]; Silver [PMID 26551752]; aflatoxin B1 [PMID 30157460]; all-trans-retinoic acid [PMID 21934132]; aristolochic acid A [PMID 33212167]; benzo[a]pyrene [PMID 19770486, 20713471, 21715664, 27901495, 30157460, 32234424]; benzo[e]pyrene [PMID 30157460]; bis(2-ethylhexyl) phthalate [PMID 31163220]; bisphenol A [PMID 31601247]; cyclosporin A [PMID 19770486, 20106945, 21865292]; disodium selenite [PMID 18175754]; dorsomorphin [PMID 27188386]; entinostat [PMID 26272509]; fulvestrant [PMID 31601247]; methapyrilene [PMID 30157460]; methylmercury chloride [PMID 28001369]; paracetamol [PMID 21420995, 29067470]; phenylmercury acetate [PMID 27188386]; progesterone [PMID 17404688, 20864642, 21540246]; sodium arsenite [PMID 29301061]; trichostatin A [PMID 24935251, 26272509, 27188386]; triclosan [PMID 30510588].
ENPEP is affected by valproic acid [PMID 23179753, 24383497, 28001369, 29154799].
ENPEP is in a complex with RORA.